Organism: Danio rerio
Source: UbiBrowser, known E3 ligase substrates

Substrates (1):
- syvn1 (synovial apoptosis inhibitor 1, synoviolin): PMID 22199232

E3 family: RING
E3 ubiquitin ligase: syvn1 (synovial apoptosis inhibitor 1, synoviolin)
